Reaction: (2E,6E)-farnesyl-diphosphate diphosphate-lyase (cyclizing, 10-epi-cubebol-forming)
KEGG reaction R11840

[Equation]
trans,trans-Farnesyl diphosphate + H2O <=> 10-epi-Cubebol + Diphosphate

[Compounds]
H2O (C00001, H2O)
Diphosphate (C00013, H4P2O7)
trans,trans-Farnesyl diphosphate (C00448, C15H28O7P2)
10-epi-Cubebol (C21700, C15H26O)

[Enzymes]
10-epi-cubebol synthase (EC 4.2.3.175)

[Cross-references]
RHEA: 54067
